Candidate Homo sapiens genes, from OCR of the figure and alias matching: WASF1, YAP1, TAFAZZIN, WWTR1, ACTA1, ACTA2, ACTB, ACTC1, ACTG1, ACTG2, SUN1, ITGA1, ITGA10, ITGA11, ITGA2, ITGA2B, ITGA3, ITGA4, ITGA5, ITGA6, ITGA7, ITGA8, ITGA9, ITGAD, ITGAE, ITGAL, ITGAM, ITGAV, ITGAX, ITGB1, ITGB2, ITGB3, ITGB4, ITGB5, ITGB6, ITGB7, ITGB8, ITGBL1, MYH14, MYO6, MYO10, MYO16, MYO19, MYH1, MYH10, MYH11, MYH13, MYH15, MYH16, MYH2, MYH3, MYH4, MYH6, MYH7, MYH7B, MYH8, MYH9, MYO1A, MYO1B, MYO1C, MYO1D, MYO1E, MYO1F, MYO1G, MYO1H, MYO3A, MYO3B, MYO5A, MYO5B, MYO5C, MYO7A, MYO7B, MYO9A, MYO9B, MYO15A, MYO15B, MYO18A, MYO18B, MYL1, MYL3, MYL4, MYL6, MYL6B, MYL10, MYL12A, MYL12B, MYL2, MYL5, MYL7, MYL9, MYL11, COL6A1, COL6A2, COL6A3, COL6A5, COL6A6, COL7A1, COL8A1, COL8A2, COL9A1, COL9A2, COL9A3, COL10A1, COL11A1, COL11A2, COL12A1, COL13A1, COL14A1, COL15A1, COL16A1, COL17A1, COL18A1, COL19A1, COL20A1, COL21A1, COL22A1, COL23A1, COL24A1, COL25A1, COL26A1, COL27A1, COL28A1, COL1A1, COL1A2, COL4A1, COL4A2, COL4A3, COL4A4, COL4A5, COL4A6, COL5A1, COL5A2, COL5A3, PSMA1, PSMA2, PSMA3, PSMA4, PSMA5, PSMA6, PSMA7, PSMA8, PSMB1, PSMB10, PSMB2, PSMB3, PSMB4, PSMB5, PSMB6, PSMB7, PSMB8, PSMB9, PSMC1, PSMC2, PSMC3, PSMC4, PSMC5, PSMC6, PSMD1, PSMD10, PSMD11, PSMD12, PSMD13, PSMD14, PSMD2, PSMD3, PSMD4, PSMD5, PSMD6, PSMD7, PSMD8, PSMD9, PSME1, PSME2, PSME3, PSMF1, SEM1, USP5

Caption: Canonical signaling pathway during cell–ECM interaction with a bone-like scaffold. Mechanical deformation induced by elongation and compression forces triggers recruitment of focal adhesion proteins (vinculin, talin, and paxillin). Focal adhesion kinase (FAK) proteins induce polymerization of actin from the cell cytoskeleton, transmitting the deformation cue to the nucleus cytoskeleton. In parallel, YAP/TAZ molecules are translocated to the nucleus in a mechanical-dependent manner, controlling the expression of genes implicated in proliferation and migration.
Paper: A Multidisciplinary Journey towards Bone Tissue Engineering. Sara G. Pedrero, et al. Materials (Basel). 2021 Sep;14(17):4896. PMC8432705, F3
Pathway figure: Multidisciplinary Journey towards Bone Tissue Engineering
